Drug: Stibophen (NF XIV)
KEGG drug D07363

Properties:
* Formula: C12H4O16S4Sb. 7H2O. 5Na
* Exact mass: 893.7648
* Mol weight: 895.24

Efficacy:
* Anthelmintic

Classification:
* Anatomical Therapeutic Chemical (ATC) classification > P ANTIPARASITIC PRODUCTS, INSECTICIDES AND REPELLENTS > P02 ANTHELMINTICS > P02B ANTITREMATODALS > P02BX Other antitrematodal agents > P02BX03 Stibophen
* Antimicrobials > Antiparasitics > Antitrematodal agents > Others

Comment:
* Antimony compound
* ATC code: P02BX03

Cross-references:
* CAS: 15489-16-4
* PubChem: 51091700
